decan-3-one (cpd45685) in ModelSEED biochemistry

formula C10H20O, charge 0, mass 156.267; SMILES CCCCCCCC(=O)CC; InChIKey XJLDYKIEURAVBW-UHFFFAOYSA-N

Synonyms: 3-decanone; ethyl heptyl ketone

MetaCyc CPD-22639

Consumed in:
- NADPH + O2 + H+ + decan-3-one => H2O + NADP + Ethyl caprylate (rxn57491)
- NADPH + O2 + H+ + decan-3-one => H2O + NADP + heptyl propanoate (rxn60334)